Organism: Pseudomonas aeruginosa PAO1
General function: Involved in glucose-1-phosphate thymidylyltransferase activity
Specific function: Catalyzes the formation of dTDP-glucose, from dTTP and glucose 1-phosphate, as well as its pyrophosphorolysis

## Metabolites
dTDP-D-Glucose; Glucose 1-phosphate; Hydrogen ion; Pyrophosphate; TDP-Glucose; Thymidine 5'-triphosphate

## Gene Ontology
Function: catalytic activity; glucose-1-phosphate thymidylyltransferase activity; nucleotidyltransferase activity; transferase activity; transferase activity, transferring phosphorus-containing groups
Process: biosynthetic process; carbohydrate metabolic process; cellular polysaccharide biosynthetic process; extracellular polysaccharide biosynthetic process; metabolic process; polysaccharide biosynthetic process; polysaccharide metabolic process; primary metabolic process

Protein: Glucose-1-phosphate thymidylyltransferase 1 (rmlA1, PA5163); also called G1P-TT 1, dTDP-glucose pyrophosphorylase 1, dTDP-glucose synthase 1